KCNIP2
Organism: Homo sapiens
Identifier: Q9NS61
Protein name: A-type potassium channel modulatory protein KCNIP2

Regulation collected from pathway and interaction resources:
1. Signalling regulators without a cited paper, each activates KCNIP2: DYRK2, NEK10, NPR2, PTK2B, SIK1 [Wang]; PRKCA [PhosphoNetworks, Wang]
2. AR (Androgen receptor) regulates transcription of KCNIP2 [HTRIdb; PMID 20610535]
3. FOXP3 (Forkhead box protein P3) regulates transcription of KCNIP2 [HTRIdb; PMID 20554955]
4. Binding partners, no direction known: KCND2 [BioGRID, HINT, HPRD; PMID 11287421, 20709747, 14623880, 14980201, 15358149, 35597238]; KCND3 [HINT, HPRD; PMID 34997220, 12928444]; KCNIP4 [HINT, SPIKE; PMID 17353931, 33961781, 17145710]

Intercellular roles and location: extracellular, intracellular, ion channel, plasma membrane, transporter